INSM1 (insulinoma-associated 1)
Signalling relations curated in SPIKE. Organism: Homo sapiens.

- Upstream: INSM1 regulates (effect not stated) INSM1 by transcription regulation [Breslin 2002, PMID 11842116]
- Upstream: INSM1 inhibits (-) INSM1 by transcription regulation [Breslin 2002, PMID 11842116]
- Downstream: INSM1 regulates (effect not stated) NEUROD1 by transcription regulation [Breslin 2003, PMID 12890672] [Liu 2006, PMID 16569215]
- Downstream: INSM1 regulates (effect not stated) INSM1 by transcription regulation [Breslin 2002, PMID 11842116]
- Downstream: INSM1 inhibits (-) INSM1 by transcription regulation [Breslin 2002, PMID 11842116]
- Downstream: INSM1 inhibits (-) INS by transcription regulation [Wang 2008, PMID 18417529]
- Interacts with: TUBB (Y2H) [PMID 16169070]; DLG3 (Y2H) [PMID 16169070]; SORBS1 [PMID 12079283]; HDAC1 [PMID 16569215]; CCND1 [PMID 16569215]; TUBB3 (IP) [PMID 16169070]; TUBB4A (Y2H) [PMID 17145710]; MPP3 (IP) [PMID 16169070]